Organism: Arabidopsis thaliana
Source: PlantGSEA

Genes (47):
AT1G72910, POM1, AT3G51730, TSB1, ACD6, TRX5, NHL3, PSAF, AT2G36240, LYM2, EXO, HSF4, MPK3, AT3G28940, FBP, CYP83B1, AGP1, PDIL1-2, AT5G48790, AT3G17710, TUB5, AT3G47650, AT2G22690, HEME2, PDF1.2,
PSBQ-2, AT5G62350, AT5G42050, AT5G21090, HPR, LSM1A, NFS1, AT1G80040, HSFA1D, FED A, AUF1, PR4, OEP16-1, SR1, LIL3:2, AT1G15670, TCP8, SAR1, AT1G27350, RPE, LCR67, AT5G13030

Upregulated genes for clones selected by SAM analysis-Nonhost/Untreated-8 hpi (TableS3 PubmedID:15546348)

Set: ZIMMERLI_SAM_NONHOST/UNTREATED-8HPI_UP
Arabidopsis does not support the growth and asexual reproduction of the barley pathogen, Blumeria graminis f. sp. hordei Bgh). A majority of germlings fail to penetrate the epidermal cell wall and papillae. To gain additional insight into this interaction, we determined whether the salicylic acid (SA) or jasmonate (JA)/ethylene (ET) defence pathways played a role in blocking barley powdery mildew infections. Only the eds1 mutant and NahG transgenics supported a modest increase in penetration success by the barley powdery mildew. We also compared the global gene expression patterns of Arabidopsis inoculated with the non-host barley powdery mildew to those inoculated with a virulent, host powdery mildew, Erysiphe cichoracearum. Genes repressed by inoculations with non-host and host powdery mildews relative to non-inoculated control plants accounted for two-thirds of the differentially expressed genes. A majority of these genes encoded components of photosynthesis and general metabolism. Consistent with this observation, Arabidopsis growth was inhibited following inoculation with Bgh, suggesting a shift in resource allocation from growth to defence. A number of defence-associated genes were induced during both interactions. These genes likely are components of basal defence responses, which do not effectively block host powdery mildew infections. In addition, genes encoding defensins, anti-microbial peptides whose expression is under the control of the JA/ET signalling pathway, were induced exclusively by non-host pathogens. Ectopic activation of JA/ET signalling protected Arabidopsis against two biotrophic host pathogens. Taken together, these Data suggest that biotrophic host pathogens must either suppress or fail to elicit the JA/ET signal transduction pathway.
Authors: Liming Lai and Xijin Ge
Collection: Literature
